Reaction: Glycerol + 4-Coumaroyl-CoA <-> Coenzyme A + 2-O-p-Coumaroyl glyceride (SABIO-RK)

Oryza sativa: Acyltransferases (EC 2.3.1), HCT4 (Q5SMM6). Source: Characterization of hydroxycinnamoyltransferase from rice and its application for biological synthesis of hydroxycinnamoyl glycerols (PMID 22285622).
  Glycerol + 4-Coumaroyl-CoA => Coenzyme A + 2-O-p-Coumaroyl glyceride; recombinant; pH 7.5, 37 °C; concentration(4-Coumaroyl-CoA) 1e-05 to 0.00015 M, Km(4-Coumaroyl-CoA) 6.01e-05 ± 1.85e-05 M, kcat 0.037 ± 0.011 s^-1, concentration(Glycerol) 0.02, concentration(unknown compound) 0.15 mg/ml, kcat/Km(4-Coumaroyl-CoA) 6.2e+04 M^-1 s^-1